Automatic matches of the figure's words to Homo sapiens gene names (unchecked): PPBP, PF4, CXCL13, CXCL8, CXCL14, CXCL9, CXCL1, TSLP, CXCL3, CXCL11, CD79A, IL5, CXCL6, TNFSF13B, CXCL12, CXCL5, CXCL10, S100A7, CXCL2

Caption: The “immune barrier hypothesis” posits that the chronic inflammation associated with CRS is linked to a defective mechanical and innate immune barrier. This deficit leads to a compensatory innate effector cell recruitment and activation, coupled with a robust adaptive immune response. The nature of this compensatory response likely varies among CRS phenotypes. Describes the proposed pathway for a typical case of Caucasian nasal polyposis. Reduced host defense molecules (1) lead to an abnormal microbiome (2), likely in biofilm format. Impaired mucociliary flow and a porous mechanical barrier lead to increased access of PAMPS stimulating a compensatory response (3). In Caucasian polypoid CRS, the cytokines BAFF and TSLP have been implicated in the observed innate and adaptive response. TSLP acts on type 2 innate lymphocytes (ILC2s) to release the type 2 cytokines IL-5 and IL-13. TSLP also acts on dendritic cells, fostering Th2 lymphocyte differentiation with an amplified type 2 cytokine response. Superantigens, if present, will accentuate the T cell response expressed in the tissue; in this case, the response is skewed to Th2. BAFF drives a strong local B cell immunoglobulin response, including autoreactive antibodies in severe cases (4). Collectively, this results in the recruitment and activation of innate effector cells that possess Fc receptors for the locally produced immunoglobulins. In the presence of large amounts of antigen that penetrate the weakened barrier, this should lead to widespread effector cell degranulation and tissue damage
Paper: The Etiology and Pathogenesis of Chronic Rhinosinusitis: a Review of Current Hypotheses. Kent Lam, et al. Curr Allergy Asthma Rep. ;15(7):41-41. PMC4874491, Fig. 1
Pathway figure: “immune barrier hypothesis” posits that the chronic inflammation associated with CRS is linked to a defective mechanical and innate immune barrier
